NOP4 (SGD:S000005964)
GO-CAM causal activity model. Organism: Saccharomyces cerevisiae S288C.

Annotated activities:
- NOP4 has mRNA binding [high throughput direct assay: PMID 23222640]
- NOP4 acts in ribosomal large subunit biogenesis [mutant phenotype: PMID 8039505]
- NOP4 acts in maturation of LSU-rRNA from tricistronic rRNA transcript (SSU-rRNA, 5.8S rRNA, LSU-rRNA) [mutant phenotype: PMID 8039505]
Other statements:
- NOP4 (located in nucleolus) [high throughput direct assay: PMID 14562095]
- NOP4 (located in nucleus) [high throughput direct assay: PMID 14562095]